Reaction: Propanal + Cyanide <-> (R)-2-Hydroxybutanenitrile (SABIO-RK)

Eriobotrya japonica: (R)-mandelonitrile lyase (EC 4.1.2.10), B7VF77. Source: Purification and characterization of a novel (R)-hydroxynitrile lyase from Eriobotrya japonica (Loquat) (PMID 18540101).
  Cyanide + Propanal => (R)-2-Hydroxybutanenitrile; tissue seed; cofactor FAD; rate law Michaelis-Menten; pH 4; kcat 223 s^-1, concentration(Propanal) 0.044 M, kcat/Km(Propanal) 1.94e+04 M^-1 s^-1, concentration(Cyanide) 0.111 M, Km(Propanal) 0.0999 M